Relations of Homo sapiens CSF1 in Comparative Toxicogenomics Database, through Pathway Commons
Pathway Commons computed the links between genes from records about chemicals. Many just mean that two genes share a chemical or a treatment in the cited papers.

CSF1 catalyses a step that precedes the step catalysed by AGT [PMID 8193360, 17666345]; IFNG [PMID 8193360, 28242320, 34352350]; INS [PMID 8193360, 20960276, 26364587]; NOS3 [PMID 8193360, 20562903]; TNF [PMID 8193360, 32613688]; TYMP [PMID 8193360, 11103787].
CSF1 changes the state of BID [PMID 8193360, 15126337]; CASP3 [PMID 8193360, 10222263, 11570579, 15126337]; CASP7 [PMID 8193360, 10222263]; CCL5 [PMID 8193360, 13678430]; CSF1R [PMID 8981370, 9261328, 16600665, 20489731]; CXCL10 [PMID 8193360, 13678430]; CXCL8 [PMID 8193360, 11103787]; CYCS [PMID 8193360, 10222263, 10356289, 10358093]; GUCY1A1 [PMID 8193360]; GUCY1B1 [PMID 8193360]; HPRT1 [PMID 8193360, 22303861, 28454271]; IDO1 [PMID 8193360, 16834326]; IFNG [PMID 8193360, 13678430]; IL10 [PMID 8193360, 13678430]; IL5 [PMID 8193360, 13678430]; MT1A [PMID 8193360, 10548558]; PARP1 [PMID 8193360, 10811113, 15126337, 16024610]; PTK2 [PMID 8193360, 9388267, 9706149, 9755104, 10811113, 10828028 and 7 more]; TK1 [PMID 8193360, 22303861, 28454271]; TNF [PMID 8193360, 13678430].
CSF1 controls expression of CALCR [PMID 21127049]; CD14 [PMID 16267019]; CSF1R [PMID 16267019]; CTSK [PMID 21127049]; IL10 [PMID 20580464]; ITGAL; NFATC1; OSCAR [PMID 21127049]; TNFRSF11A.
CSF1 controls production of nitric oxide [PMID 8193360].
CSF1 has its expression controlled by AHR [PMID 19147701]; CLEC4E [PMID 26296894]; IL1B; NOG [PMID 27188386]; TNF [PMID 30096344].
CSF1 is affected by 17beta-estradiol [PMID 19484750, 31614463]; 2,2',4,4',5,5'-hexachlorobiphenyl [PMID 26238599]; 2,3,7,8-tetrachlorodibenzodioxine [PMID 19147701, 33387578]; Aflatoxin B2 alpha [PMID 30157460]; Arsenic [PMID 25304211]; CGP 52608 [PMID 28238834]; Copper [PMID 30911355]; Delta(9)-tetrahydrocannabinol [PMID 26733986]; GW 4064 [PMID 31437187]; N(alpha)-methyl-L-tryptophan [PMID 31054353]; PP2 [PMID 19147701]; Resveratrol [PMID 16267019]; S-(1,2-dichlorovinyl)-L-cysteine [PMID 35811015]; Selenium [PMID 19244175]; T-2 toxin [PMID 26141394, 34581912]; all-trans-retinoic acid [PMID 33167477]; aripiprazole [PMID 31476115]; aristolochic acid A [PMID 33212167]; asbestos [PMID 22398240, 25162674]; atazanavir sulfate [PMID 32152650]; benzene [PMID 8193360, 33064461]; benzo[a]pyrene [PMID 22228805, 27901495, 32234424]; benzoates [PMID 29472718]; bisphenol A [PMID 31601247]; butyric acid [PMID 34581912].
CSF1 is affected by cadmium atom [PMID 35301059]; calcitriol [PMID 16002434, 21592394]; cannabidiol [PMID 31250491]; cannabinoid [PMID 31250491]; chelator [PMID 30911355]; chenodeoxycholic acid [PMID 32152650, 33819548]; cholesterol [PMID 26296894]; cobalt dichloride [PMID 22079246]; copper(II) sulfate [PMID 19549813]; crotonaldehyde [PMID 20471460]; curcumin [PMID 15129424]; cyclosporin A [PMID 20106945, 23958496, 32152650, 34681664]; deoxycholic acid [PMID 32152650, 33819548]; diuron [PMID 35967413]; dorsomorphin [PMID 27188386]; enzyme inhibitor [PMID 8193360]; ethanol [PMID 26733986]; ethyl methanesulfonate [PMID 23649840]; folic acid [PMID 28752528]; formaldehyde [PMID 23649840]; fulvestrant [PMID 12154049, 31601247]; glycochenodeoxycholic acid [PMID 32152650, 33819548]; glycocholic acid [PMID 32152650, 33819548]; glycodeoxycholic acid [PMID 32152650, 33819548]; gold molecular entity [PMID 30096344, 34973136].
CSF1 is affected by hydrogen peroxide [PMID 34581912]; iron dichloride [PMID 35984750]; leflunomide [PMID 28988120]; lipopolysaccharide [PMID 8193360, 10223745, 18449946, 21846543, 25890327, 35811015]; methotrexate [PMID 17400583]; methyl methanesulfonate [PMID 23649840]; nefazodone [PMID 32152650]; nickel atom [PMID 24768652, 25583101]; nickel dichloride [PMID 17312168]; nitric oxide [PMID 8193360]; o-anisidine [PMID 28089782]; ozone [PMID 31476115]; paracetamol [PMID 29067470, 33819548]; paraquat [PMID 34681664]; perfluorodecanoic acid [PMID 32916415]; perfluorohexanesulfonic acid [PMID 32916415]; perfluorononanoic acid [PMID 32916415]; perfluorooctanoic acid [PMID 32916415]; perfluoroundecanoic acid [PMID 32916415]; pexidartinib [PMID 36368339]; phenylmercury acetate [PMID 26272509, 27188386]; raloxifene hydrochloride [PMID 12154049]; silicon dioxide [PMID 19073995, 23221170, 25351596]; silver molecular entity [PMID 30096344]; sodium arsenite [PMID 34032870].
CSF1 is affected by tartrazine [PMID 33819548]; testosterone [PMID 21592394]; triadimefon [PMID 26238599]; triclosan [PMID 30510588, 34681664]; urethane [PMID 28818685]; zoledronic acid [PMID 20977926, 24714768].
CSF1 is in a complex with RORA.